Pathway: protoporphyrin-IX biosynthesis
Organism: Cytophaga hutchinsonii (strain ATCC 33406 / DSM 1761 / CIP 103989 / NBRC 15051 / NCIMB 9469 / D465)

Class: Porphyrin-containing compound metabolism

Sub-pathway: 5-aminolevulinate from L-glutamyl-tRNA(Glu)
Step 1 of 2: Glutamyl-tRNA reductase, gene hemA (CHU_0333), UniProt Q11Y93, EC 1.2.1.70
  (S)-4-amino-5-oxopentanoate + tRNA(Glu) + NADP(+) = L-glutamyl-tRNA(Glu) + NADPH + H(+) [RHEA:12344]
  Evidence for the pathway: by sequence model
Step 2 of 2: Glutamate-1-semialdehyde 2,1-aminomutase, gene hemL (CHU_0936), UniProt Q11WK1, EC 5.4.3.8
  (S)-4-amino-5-oxopentanoate = 5-aminolevulinate [RHEA:14265]
  Cofactors: pyridoxal 5'-phosphate
  Location: Cytoplasm
  Evidence for the pathway: by sequence model

Sub-pathway: coproporphyrinogen-III from 5-aminolevulinate
Step 2 of 4: Porphobilinogen deaminase, gene hemC (CHU_0492), UniProt Q11XT5, EC 2.5.1.61
  4 porphobilinogen + H2O = hydroxymethylbilane + 4 NH4(+) [RHEA:13185]
  Cofactors: dipyrromethane
  Function: Tetrapolymerization of the monopyrrole PBG into the hydroxymethylbilane pre-uroporphyrinogen in several discrete steps.
  Evidence for the pathway: by sequence model
Step 4 of 4: Uroporphyrinogen decarboxylase, gene hemE (CHU_0774), UniProt Q11X05, EC 4.1.1.37
  uroporphyrinogen III + 4 H(+) = coproporphyrinogen III + 4 CO2 [RHEA:19865]
  Location: Cytoplasm
  Function: Catalyzes the decarboxylation of four acetate groups of uroporphyrinogen-III to yield coproporphyrinogen-III.
  Evidence for the pathway: by sequence model
